Caption: This figure reveals that gut microbiota interventions targeting anxiety and depression likely exert effects through multi-pathway mechanisms of the MGB axis. While certain therapies have primary sites of action (e.g., antidepressants acting on neural synapses), they also regulate endocrine (HPA axis) and immune (inflammatory) pathways. Interventions initiated in the intestinal lumen (e.g., dietary modifications) transmit signals upward through immune, endocrine, metabolic, and neural pathways, thereby achieving therapeutic effects at the neurological and psychological levels. FMT primarily acts by rapidly improving metabolic and immune pathways, subsequently triggering positive chain reactions in endocrine and neural pathways
Paper: Gut microbiota as a novel target for treating anxiety and depression: from mechanisms to multimodal interventions. Zhang Ruohan, et al. Front Microbiol. 2025;16(NA). PMC12585160, F3
Pathway figure: This figure reveals that gut microbiota interventions targeting anxiety and depression likely exert effects through multi-pathway mechanisms of the MGB axis
